Ligand: Scg5
Organism: Mus musculus
Protein name: Neuroendocrine protein 7B2

Receptors in cell-cell communication lists:
NONE: listed by Yuzwa 2016